KLHL26 (kelch-like 26 (Drosophila))
Signalling relations curated in SPIKE. Organism: Homo sapiens.

- Interacts with: ACIN1 (Y2H) [PMID 16169070]; UBQLN4 (Y2H) [PMID 16713569]